S-adenosyl-L-methionine biosynthesis in Salmonella typhi

Class: Amino-acid biosynthesis

Sub-pathway: S-adenosyl-L-methionine from L-methionine
Step 1 of 1: S-adenosylmethionine synthase, gene metK (STY3243), UniProt P66765, EC 2.5.1.6
  L-methionine + ATP + H2O = S-adenosyl-L-methionine + phosphate + diphosphate [RHEA:21080]
  Cofactors: Mg(2+), K(+)
  Location: Cytoplasm
  Evidence for the pathway: by sequence model
